Complex: Protein geranylgeranyl transferase type I complex
Organism: Mus musculus
Complex Portal accession: CPX-2949
Also called: Type 1 protein geranylgeranyl transferase complex; Type I protein geranylgeranyl transferase complex; PGGTase-I complex; GGTase-I complex; GGTaseI complex; geranylgeranyl-diphosphate:protein-cysteine geranyltransferase; FNTA-PGGT1B complex; FNTA-PGGT1B heterodimer
Assembly: Heterodimer.

Catalyzes the transfer of a 20-carbon lipid, the geranyl-geranyl moiety, from geranyl-geranyl pyrophosphate to a cysteine at the fourth position from the C-terminus of several proteins having the C-terminal sequence Cys-aliphatic-aliphatic-X (CaaX box). The Zn2+ is required for peptide, but not for isoprenoid, substrate binding. The hydrophobic geranyl-geranyl moiety aids membrane attachment of the target proteins which include many essential signal transduction proteins, including members of the Ras superfamily.

Properties: Consists of an alpha subunit thought to participate in a stable complex with the substrate and a beta subunit that binds the peptide substrate and a zinc ion.

Gene Ontology: zinc ion binding (GO:0008270); CAAX-protein geranylgeranyltransferase activity (GO:0004662); CAAX-protein geranylgeranyltransferase complex (GO:0005953)

Components:
- Fnta (Protein farnesyltransferase/geranylgeranyltransferase type-1 subunit alpha, UniProt Q61239), 1 copy
- Pggt1b (Geranylgeranyl transferase type-1 subunit beta, UniProt Q8BUY9), 1 copy

EC: 2.5.1.59
Rhea reactions: RHEA:21240
ChEMBL targets: CHEMBL3301421
Evidence: biological system reconstruction evidence based on orthology evidence used in manual assertion (ECO:0005544)
References: PMID 8106351